Organism: Staphylococcus haemolyticus JCSC1435
Source: RegPrecise 3
Regulator type: RNA regulatory element
Size: 5 genes in 2 operons
Method: comparative genomics reconstruction; positions are relative to the first gene's start codon

Regulated operons:
- ribU. Element: TTCATCTTCGGGGTA... at -190 (score 120.8). Genes: ribU (SH1427): Substrate-specific component RibU of riboflavin ECF transporter.
- ribD-ribE-ribBA-ribH. Element: AATTCTTTCGGGGCG... at -280 (score 115.4). Genes: ribD (SH1153): Diaminohydroxyphosphoribosylaminopyrimidine deaminase (EC 3.5.4.26) / 5-amino-6-(5-phosphoribosylamino)uracil reductase (EC 1.1.1.193); ribE (SH1154): Riboflavin synthase alpha chain (EC 2.5.1.9); ribBA (SH1155): 3,4-dihydroxy-2-butanone 4-phosphate synthase / GTP cyclohydrolase II (EC 3.5.4.25); ribH (SH1156): 6,7-dimethyl-8-ribityllumazine synthase (EC 2.5.1.9).

Regulon: FMN regulon
Biological process: Riboflavin biosynthesis
Effector: Flavin mononucleotide
Regulator family: RF00050
Regulog: FMN - Staphylococcaceae
